Urea degradation in Nocardia farcinica (strain IFM 10152)

Class: Nitrogen metabolism

Sub-pathway: CO(2) and NH(3) from urea (urease route)
Step 1 of 1: Urease subunit gamma, gene ureA (NFA_25240), UniProt Q5YWS0, EC 3.5.1.5
  urea + 2 H2O + H(+) = hydrogencarbonate + 2 NH4(+) [RHEA:20557]
  Location: Cytoplasm
  Evidence for the pathway: by sequence model
Step 1 of 1: Urease subunit beta, gene ureB (NFA_25250), UniProt Q5YWR9, EC 3.5.1.5
  urea + 2 H2O + H(+) = hydrogencarbonate + 2 NH4(+) [RHEA:20557]
  Location: Cytoplasm
  Evidence for the pathway: by sequence model
Step 1 of 1: Urease subunit alpha, gene ureC (NFA_25260), UniProt Q5YWR8, EC 3.5.1.5
  urea + 2 H2O + H(+) = hydrogencarbonate + 2 NH4(+) [RHEA:20557]
  Cofactors: Ni cation
  Location: Cytoplasm
  Evidence for the pathway: by sequence model
